ORC3: pathway-derived functional interactions
Reactome functional interaction network. Organism: Homo sapiens.

- ORC3 acts on [activation] POLA1, POLA2, POLE, POLE2, POLE3, POLE4, PRIM1, PRIM2.
- ORC3 is acted on by [activation, same complex, shared input] CDC6.
- ORC3 is acted on by [activation, same complex] MCM8.
- ORC3 is acted on by [catalysis, same complex, shared input] CDK2.
- ORC3 is acted on by [catalysis] ATR, ATRIP.
- ORC3 is functionally linked, without direction, to [same complex, shared input] CCNB1, CCNE1, CDC45, CDC7, CDK1, CDK4, CDT1, CLSPN, DBF4, KIT-LIGAND, MCM10, MCM2, MCM3, MCM4, MCM5, MCM6, MCM7, ORC1, ORC2, ORC4, ORC5, ORC6, RPA1, RPA2, RPA3, RPA4.
- ORC3 is functionally linked, without direction, to [same complex] ORC4L, ORC5L.